# gga-miR-7481-3p

Organism: Gallus gallus
Source: miRTarBase
Content: experimentally tested microRNA to target interactions; genes are those of the organism named

Repressed targets with strong evidence (1):
- CXCL14 (C-X-C motif chemokine ligand 14): Luciferase reporter assay, Western blotting, qRT-PCR, RNA-seq, ELISA (site GCUGGGAUAGAACAGGAGCUGAG); PMID 38068875
